ModelSEED biochemistry: compounds

alpha-Sanshool (cpd17347): formula C16H25NO, charge 0; SMILES C/C=C/C=C/C=C\CC/C=C/C(=O)NCC(C)C; InChIKey SBXYHCVXUCYYJT-UEOYEZOQSA-N; KEGG C17091
Clionamide (cpd17348): formula C19H19BrN3O4, charge 1; SMILES [NH3+][C@@H](Cc1c[nH]c2cc(Br)ccc12)C(=O)N/C=C/c1cc(O)c(O)c(O)c1; InChIKey YTHSWGAFCFXWGB-XGACYXMMSA-O; KEGG C17092
dTDP-3-amino-4,6-deoxy-3,4-dehydroglucose (cpd17349): formula C16H23N3O13P2, charge -2; SMILES Cc1cn([C@H]2C[C@H](O)[C@@H](COP(=O)([O-])OP(=O)([O-])O[C@H]3O[C@H](C)C=C(N)[C@H]3O)O2)c(=O)[nH]c1=O; InChIKey VTWGXCJWQCTQLN-ZFQKUWSNSA-L; KEGG C17093
beta-Elemene (cpd17350): formula C15H24, charge 0; SMILES C=C[C@]1(C)CC[C@@H](C(=C)C)C[C@H]1C(=C)C; InChIKey OPFTUNCRGUEPRZ-QLFBSQMISA-N; synonyms (-)-beta-Elemene; (1S,2S,4R)-(-)-1-methyl-1-vinyl-2,4-diisopropenylcyclohexane; (1S,2S,4R)-1-ethenyl-1-methyl-2,4-di(prop-1-en-2-yl)cyclohexane; (1S,2S,4R)-1-methyl-2,4-di(prop-1-en-2-yl)-1-vinylcyclohexane; (1S,2S,4R)-2,4-diisopropenyl-1-methyl-1-vinylcyclohexane; (1S,2S,4R)-beta-elemene; 1-ethenyl-1-methyl-2,4-bis(1-methylethenyl)-cyclohexane; 2,4-Diisopropenyl-1-methyl-1-vinylcyclohexane; KEGG C17094; MetaCyc CPD-8232; ChEBI 62855; reaction: Farnesyldiphosphate => PPi + beta-Elemene (rxn24919)
Caulerpin (cpd17351): formula C24H18N2O4, charge 0; SMILES COC(=O)C1=c2[nH]c3ccccc3/c2=C/C(C(=O)OC)=c2/[nH]c3ccccc3c2=C1; InChIKey PVWALMHWUOWPPA-LUKMTKERSA-N; KEGG C17097
Lanosol (cpd17352): formula C7H6Br2O3, charge 0; SMILES OCc1cc(O)c(O)c(Br)c1Br; InChIKey GKZCMEUEEFOXIJ-UHFFFAOYSA-N; synonyms 2,3-Dibromo-4,5-dihydroxybenzyl alcohol; KEGG C17098
Aeroplysinin 1 (cpd17353): formula C9H9Br2NO3, charge 0; SMILES COC1=C(Br)[C@H](O)[C@](O)(CC#N)C=C1Br; InChIKey BGYNLOSBKBOJJD-IUCAKERBSA-N; KEGG C17099
Thelepin (cpd17354): formula C14H9Br3O3, charge 0; SMILES O=C1C(Br)=CC2(C=C1Br)Cc1cc(CO)cc(Br)c1O2; InChIKey LNKWAVLAOSVMOE-UHFFFAOYSA-N; KEGG C17100
3,5-Dinitroguaiacol (cpd17355): formula C7H6N2O6, charge 0; SMILES COc1c(O)cc([N+](=O)[O-])cc1[N+](=O)[O-]; InChIKey BWXKGZVAOLOFJU-UHFFFAOYSA-N; KEGG C17101
Cartilagineal (cpd17356): formula C10H11Cl3O, charge 0; SMILES C=CC(C)(Cl)C(Cl)/C=C/C(C=O)=C\Cl; InChIKey VUMGFDOJOXNAHX-DVBIZMGNSA-N; KEGG C17102
Costatol (cpd17357): formula C10H14BrCl3O, charge 0; SMILES C/C(=C/Cl)[C@H](Cl)C/C(Cl)=C(/C)[C@H](O)CBr; InChIKey SQYDBYIHOGYNDJ-PCKXRWOGSA-N; KEGG C17103
Costatone (cpd17358): formula C10H12Br2Cl2O2, charge 0; SMILES CC1=C(Cl)C[C@@H](/C(C)=C\Cl)O[C@@]1(O)C(Br)Br; InChIKey CVIPXLIMSIYMFK-BJLGHUSZSA-N; KEGG C17104
Plocamene D (cpd17359): formula C10H13Cl3, charge 0; SMILES C=C1C[C@](C)(/C=C/Cl)[C@H](Cl)C[C@@H]1Cl; InChIKey UIGKAXNXTQIYIW-FPSIUDEGSA-N; KEGG C17105
Mertensene (cpd17360): formula C10H14BrCl3, charge 0; SMILES C[C@]1(Cl)C[C@@](C)(/C=C/Cl)[C@H](Br)C[C@@H]1Cl; InChIKey RUGBKCUWZCCZDR-QWDTXXANSA-N; KEGG C17106
Violacene (cpd17361): formula C10H13BrCl4, charge 0; SMILES C[C@]1(/C=C/Cl)C[C@](Cl)(CBr)[C@@H](Cl)C[C@H]1Cl; InChIKey UJTXKWHTNURSMJ-VTLUXTFQSA-N; KEGG C17107
Plocamene E (cpd17362): formula C10H13Cl3, charge 0; SMILES C=C1C[C@@](C)(Cl)[C@@H](Cl)C[C@H]1/C=C/Cl; InChIKey VBPRIDXMLSACHK-DXQGWMINSA-N; KEGG C17108
Plocamene C (cpd17363): formula C10H14BrCl3, charge 0; SMILES C[C@@]1(Cl)C[C@@](C)(Br)[C@H](/C=C/Cl)C[C@@H]1Cl; InChIKey BUKVVQOGNPNDJN-YEBTWRFZSA-N; KEGG C17109
Plocamene B (cpd17364): formula C10H13Cl3, charge 0; SMILES CC1=C(/C=C/Cl)C[C@H](Cl)[C@](C)(Cl)C1; InChIKey LAOVFJOKZZYETK-FCVPOFOPSA-N; KEGG C17110
Caespitol (cpd17365): formula C15H25Br2ClO2, charge 0; SMILES CC1(C)O[C@](C)([C@H]2CC[C@](C)(Cl)[C@@H](Br)C2)[C@H](O)C[C@H]1Br; InChIKey ZAULPZAMCNCFDT-SYPGZIFDSA-N; KEGG C17111
Isocaespitol (cpd17366): formula C15H25Br2ClO2, charge 0; SMILES CC1(C)O[C@](C)([C@H]2CC[C@@](C)(Br)[C@H](Cl)C2)[C@H](O)C[C@H]1Br; InChIKey OVZBIWJSECOXAT-RWBGOSSDSA-N; KEGG C17112
Furocaespitane (cpd17367): formula C12H16BrClO, charge 0; SMILES Cc1occc1[C@H]1CC[C@](C)(Cl)[C@@H](Br)C1; InChIKey PIJSECHHFPTCLU-DLOVCJGASA-N; KEGG C17113
beta-Gurjunene (cpd17368): formula C15H24, charge 0; SMILES C=C1CC[C@H]2[C@@H]1[C@H]1[C@@H](CC[C@H]2C)C1(C)C; InChIKey IRCZVRWQUNZGSH-DKTYCGPESA-N; KEGG C17120; MetaCyc CPD-8753; reaction: Farnesyldiphosphate => PPi + beta-Gurjunene (rxn25006)
epi-Friedelanol (cpd17369): formula C30H52O, charge 0; SMILES C[C@H]1[C@@H](O)CC[C@@H]2[C@]1(C)CC[C@H]1[C@@]2(C)CC[C@@]2(C)[C@@H]3CC(C)(C)CC[C@]3(C)CC[C@]12C; InChIKey XCDQFROEGGNAER-PFOIMGGJSA-N; synonyms beta-Friedelinol; KEGG C17123
Machilol (cpd17370): formula C15H26O, charge 0; SMILES CC1=C2C[C@H](C(C)(C)O)CC[C@@]2(C)CCC1; InChIKey WMOPMQRJLLIEJV-IUODEOHRSA-N; synonyms Selinenol; Uncineol; gamma-Eudesmol; KEGG C17124
l-Isomenthone (cpd17371): formula C10H18O, charge 0; SMILES CC(C)[C@@H]1CC[C@H](C)CC1=O; InChIKey NFLGAXVYCFJBMK-IUCAKERBSA-N; synonyms (-)-Isomenthone; KEGG C17125
Neobyakangelicol (cpd17372): formula C17H16O6, charge 0; SMILES C=C(C)C(O)COc1c2occc2c(OC)c2ccc(=O)oc12; InChIKey UBAMGTKSOKGECF-UHFFFAOYSA-N; KEGG C17126
dTDP-3-oxo-2,6-dideoxy-L-galactose (cpd17373): formula C16H24N2O14P2, charge 0; synonyms dTDP-2,6-dideoxy-L-threo-hexos-3-ulose; KEGG C17138; reaction: 4 H+ + dTDP-3,4-dioxo-2,6-dideoxy-L-glucose <=> dTDP-3-oxo-2,6-dideoxy-L-galactose (rxn14231)
[Heparan sulfate]-glucosamine (cpd17376): formula C26H35N2O33R2S4, charge -5; KEGG C17141; reaction: 3-phosphoadenylylsulfate + [Heparan sulfate]-glucosamine <=> Adenosine 3-5-bisphosphate + 2 H+ + [Heparan sulfate]-N-sulfoglucosamine (rxn14032)
[Heparan sulfate]-N-sulfoglucosamine (cpd17377): formula C26H33N2O36R2S5, charge -7; KEGG C17142; reaction: 3-phosphoadenylylsulfate + [Heparan sulfate]-glucosamine <=> Adenosine 3-5-bisphosphate + 2 H+ + [Heparan sulfate]-N-sulfoglucosamine (rxn14032)
3-Octanol (cpd17378): formula C8H18O, charge 0; SMILES CCCCCC(O)CC; InChIKey NMRPBPVERJPACX-UHFFFAOYSA-N; KEGG C17144
4-Guanidino-1-butanol (cpd17380): formula C5H14N3O, charge 1; SMILES NC(=[NH2+])NCCCCO; InChIKey FULLTSYFDLSFSF-UHFFFAOYSA-O; KEGG C17146
Neochlorogenate (cpd17381): formula C16H17O9, charge -1; SMILES O=C(/C=C/c1ccc(O)c(O)c1)O[C@@H]1C[C@@](O)(C(=O)[O-])C[C@@H](O)[C@@H]1O; InChIKey CWVRJTMFETXNAD-NXLLHMKUSA-M; synonyms (1R,3R,4S,5R)-3-[(2E)-3-(3,4-dihydroxyphenyl)prop-2-enoyloxy]-1,4,5-trihydroxycyclohexanecarboxylate; 1D-[1(OH),3,4/5]-3-[(2E)-3-(3,4-dihydroxyphenyl)prop-2-enoyloxy]-1,4,5-trihydroxycyclohexanecarboxylate; 5-O-[(E)-caffeoyl]-D-quinate; Neochlorogenic acid; trans-5-O-caffeoyl-D-quinate anion; trans-Neochlorogenic acid; KEGG C17147; ChEBI 57754; reaction: O2 + p-Coumaroyl quinic acid + reduced [NADPH--hemoprotein reductase] <=> H2O + H+ + Neochlorogenate + oxidized [NADPH--hemoprotein reductase] (rxn49048)
Plakortic acid (cpd17383): formula C17H29O4, charge -1; SMILES CC/C=C/C(CC)CC1(C)CC(CC)C(CC(=O)[O-])OO1; InChIKey ZCLJFHUIADAYRQ-CMDGGOBGSA-M; KEGG C17158
Halistanol sulfate (cpd17384): formula C29H49O12S3, charge -3; SMILES C[C@H](CC[C@H](C)C(C)(C)C)[C@H]1CC[C@H]2[C@@H]3C[C@H](OS(=O)(=O)[O-])[C@H]4C[C@H](OS(=O)(=O)[O-])[C@@H](OS(=O)(=O)[O-])C[C@]4(C)[C@H]3CC[C@]12C; InChIKey UYXOPBYFUWYADH-APJFPIMXSA-K; KEGG C17159
Fistularin 1 (cpd17385): formula C22H21Br4N3O8, charge 0; SMILES COC1=C(Br)C(O)C2(C=C1Br)CC(C(=O)NCC(O)COc1c(Br)cc(C3CNC(=O)O3)cc1Br)=NO2; InChIKey WZKUTASMIUOUPM-UHFFFAOYSA-N; KEGG C17160
Fistularin 2 (cpd17386): formula C22H21Br4N3O8, charge 0; SMILES COC1=C(Br)C(O)C2(C=C1Br)CC(C(=O)NCC(O)c1cc(Br)c(OCC3CNC(=O)O3)c(Br)c1)=NO2; InChIKey WKUSHGVKGFQCSJ-UHFFFAOYSA-N; KEGG C17161
Aerophobin 1 (cpd17387): formula C15H16Br2N4O4, charge 0; SMILES COC1=C(Br)[C@H](O)[C@@]2(C=C1Br)CC(C(=O)NCCc1c[nH]cn1)=NO2; InChIKey MDUQIEXQKMPARD-DZGCQCFKSA-N; KEGG C17162
Aerophobin 2 (cpd17388): formula C16H20Br2N5O4, charge 1; SMILES COC1=C(Br)[C@H](O)[C@@]2(C=C1Br)CC(C(=O)NCCCc1c[nH]c(N)[nH+]1)=NO2; InChIKey ZSZRBAQVYFYMTR-XJKSGUPXSA-O; KEGG C17163
Sceptrin (cpd17389): formula C22H26Br2N10O2, charge 2; SMILES Nc1[nH]cc([C@H]2[C@H](CNC(=O)c3cc(Br)c[nH]3)[C@@H](CNC(=O)c3cc(Br)c[nH]3)[C@@H]2c2c[nH]c(N)[nH+]2)[nH+]1; InChIKey YPZNLFZLPZWWAD-GWIYSAMLSA-P; KEGG C17166
Eudistomin C (cpd17390): formula C14H17BrN3O2S, charge 1; SMILES [NH3+][C@@H]1CSCON2CCc3c([nH]c4cc(Br)c(O)cc34)[C@H]12; InChIKey XHYJPORPMFTSBP-YGRLFVJLSA-O; KEGG C17167
Eudistomin H (cpd17391): formula C15H12BrN3, charge 0; SMILES Brc1ccc2[nH]c3c(C4=NCCC4)nccc3c2c1; InChIKey BJVWSKGRRKQZGZ-UHFFFAOYSA-N; KEGG C17168
Eudistomin N (cpd17392): formula C11H7BrN2, charge 0; SMILES Brc1ccc2[nH]c3cnccc3c2c1; InChIKey DNUXGDOJLQYUTO-UHFFFAOYSA-N; KEGG C17169
(R)-2-O-Sulfolactate (cpd17396): formula C3H4O6S, charge -2; SMILES C[C@@H](OS(=O)(=O)[O-])C(=O)[O-]; InChIKey CSRZVBCXQYEYKY-UWTATZPHSA-L; synonyms (2R)-2-(sulfonatooxy)propanoate; (2R)-2-(sulfooxy)propanoic acid; (R)-2-O-sulfonatolactate; KEGG C17205; MetaCyc CPD-11798; ChEBI 58737; reaction: H2O + (R)-2-O-Sulfolactate => Sulfate + H+ + D-Lactate (rxn14257)
1,4-beta-D-Mannooligosaccharide (cpd17398): formula C6H12O6, charge 0; KEGG C17207; reaction: H2O <=> 1,4-beta-D-Mannooligosaccharide (rxn14221)
3-Phenylpropionaldoxim (cpd17426): formula C9H11NO, charge 0; SMILES O/N=C/CCc1ccccc1; InChIKey WSTRHGOVAOUOJW-CSKARUKUSA-N; synonyms 3-phenylpropionaldoxime; KEGG C17236; MetaCyc CPD-12328; reaction: 2 NADPH + 2 O2 + 2 H+ + L-Homophenylalanine => 3 H2O + 2 NADP + CO2 + 3-Phenylpropionaldoxim (rxn14127)
Isobutyl glucosinolate (cpd17445): formula C11H20NO9S2, charge -1; SMILES CC(C)CC(=NOS(=O)(=O)[O-])S[C@@H]1O[C@H](CO)[C@@H](O)[C@H](O)[C@H]1O; InChIKey SKLKAEFXBVWMJP-ZHVGPZTNSA-M; synonyms 2-Methylpropyl glucosinolate; KEGG C17256
2-Methylbutyl glucosinolate (cpd17446): formula C12H22NO9S2, charge -1; SMILES CCC(C)CC(=NOS(=O)(=O)[O-])S[C@@H]1O[C@H](CO)[C@@H](O)[C@H](O)[C@H]1O; InChIKey SPOQDEMWLUGCEW-IAYUFQOSSA-M; KEGG C17257
Calcium sulfate hemihydrate (cpd17447): formula H2Ca2O9S2, charge 0; SMILES O.O=S(=O)([O-])[O-].O=S(=O)([O-])[O-].[Ca+2].[Ca+2]; InChIKey ZOMBKNNSYQHRCA-UHFFFAOYSA-J; KEGG C17258
Glucosinolate (cpd17449): formula C7H11NO9RS2, charge -1; SMILES *C(=NOS(=O)(=O)[O-])S[C@@H]1O[C@H](CO)[C@@H](O)[C@H](O)[C@H]1O; KEGG C17260; reaction: 3-phosphoadenylylsulfate + Desulfoglucosinolate <=> Adenosine 3-5-bisphosphate + H+ + Glucosinolate (rxn14281)
Glucoarabin (cpd17459): formula C17H32NO10S3, charge -1; SMILES CS(=O)CCCCCCCCCC(=NOS(=O)(=O)[O-])S[C@@H]1O[C@H](CO)[C@@H](O)[C@H](O)[C@H]1O; InChIKey UZAVCHRZWLGWMH-MMGVBZNLSA-M; synonyms 9-Methylsulfinylnonyl glucosinolate; KEGG C17272
Glucoaubrietin (cpd17460): formula C15H20NO10S2, charge -1; SMILES COc1ccc(CC(=NOS(=O)(=O)[O-])S[C@@H]2O[C@H](CO)[C@@H](O)[C@H](O)[C@H]2O)cc1; InChIKey OYRNEHKPHKBUCL-LFHLZQBKSA-M; synonyms 4-Methoxybenzyl glucosinolate; KEGG C17273
Glucobarbarin (cpd17461): formula C15H20NO10S2, charge -1; SMILES O=S(=O)([O-])ON=C(CC(O)c1ccccc1)S[C@@H]1O[C@H](CO)[C@@H](O)[C@H](O)[C@H]1O; InChIKey GAPDDBFHNYHZIS-LNUNAXHXSA-M; synonyms 2(R)-Hydroxy-2-phenylethyl glucosinolate; KEGG C17274
Glucosisymbrin (cpd17462): formula C10H18NO10S2, charge -1; SMILES CC(CO)C(=NOS(=O)(=O)[O-])S[C@@H]1O[C@H](CO)[C@@H](O)[C@H](O)[C@H]1O; InChIKey WMJAKSMGNADDKY-QTCACZPWSA-M; synonyms 1-Methyl-2-hydroxyetyl glucosinolate; KEGG C17275
AL-294 (cpd17464): formula C21H25ClO3, charge 0; SMILES CCOC(=O)C(Cl)Cc1ccc(OCC(C)(C)c2ccccc2)cc1; InChIKey KIZXRDIROMPMKU-UHFFFAOYSA-N; synonyms Ethyl 2-chloro-3-(4-(2-methyl-2-phenylpropoxy)phenyl)propanoate; KEGG C17302
AL-321 (cpd17465): formula C20H21NO3S, charge 0; SMILES CC(C)(COc1ccc(Cc2sc(=O)[nH]c2O)cc1)c1ccccc1; InChIKey RKQZBXUOGNNVMG-UHFFFAOYSA-N; synonyms 5-(4-(2-Methyl-2-phenylpropoxy)benzyl)thiazolidine-2,4-dione; KEGG C17303
Cilazaprilat (cpd17466): formula C20H26N3O5, charge -1; SMILES O=C([O-])[C@H](CCc1ccccc1)[NH2+][C@H]1CCCN2CCC[C@@H](C(=O)[O-])N2C1=O; InChIKey UVAUYSRYXACKSC-ULQDDVLXSA-M; synonyms (1S,9S)-9-((S)-1-Carboxy-3-phenylpropylamino)-10-oxo-4,6,7,8,9,10-hexahydro-1H-pyridazino[1,2-a][1,2]diazepine-1-carboxylic acid; KEGG C17309